Organism: Homo sapiens
Source: CollecTRI
Content: signed transcription factor to target gene interactions collected from curated and text-mined resources

Activated targets (1):
- HESX1 (HESX homeobox 1): ExTRI, Pavlidis2021; PMID 16527264

Targets with no sign in the literature, counted as activated by default (5):
- PAX8 (paired box 8): ExTRI; PMID 21281489
- HHEX (hematopoietically expressed homeobox): ExTRI; PMID 21215263
- RELN (reelin): GEREDB; PMID 20711475
- NPY (neuropeptide Y): GEREDB; PMID 18721803
- CHRD (chordin): GEREDB; PMID 19439497

Transcription factor: LHX1 (LIM homeobox 1)
